2-((aminocarbonyl)amino)-5-(4-fluorophenyl)-3-thiophenecarboxamide
Rattus norvegicus, Comparative Toxicogenomics Database, MeSH C499326

Interactions in context:
- 2-((aminocarbonyl)amino)-5-(4-fluorophenyl)-3-thiophenecarboxamide inhibits the reaction [Cisplatin results in increased cleavage of CASP3 protein] (PMID 28119452)
- 2-((aminocarbonyl)amino)-5-(4-fluorophenyl)-3-thiophenecarboxamide inhibits the reaction [Cisplatin results in increased phosphorylation of IKBKB protein] (PMID 28119452)
- 2-((aminocarbonyl)amino)-5-(4-fluorophenyl)-3-thiophenecarboxamide inhibits the reaction [Cisplatin results in increased expression of MIR375 mRNA] (PMID 28119452)
- 2-((aminocarbonyl)amino)-5-(4-fluorophenyl)-3-thiophenecarboxamide inhibits the reaction [Cisplatin results in increased phosphorylation of RELA protein] (PMID 28119452)

Effects on cell and tissue processes:
- 2-((aminocarbonyl)amino)-5-(4-fluorophenyl)-3-thiophenecarboxamide inhibits the reaction [Cisplatin results in increased positive regulation of apoptotic process], in Kidney Tubules, Proximal, Epithelial Cells, Cell Line (PMID 28119452)
